Organism: Homo sapiens
Source: CollecTRI2
Regulator class: DNA-binding transcription factor
Content: signed links from curated resources and from text mining of abstracts (ExTRI2); counts in brackets are statements of an increase or a decrease

Activated targets (11):
- BMP4 (bone morphogenetic protein 4): GOA; PMID 23918801
- CDKN1A (cyclin dependent kinase inhibitor 1A): ExTRI2; PMID 33846573
- DCTN6 (dynactin subunit 6): ExTRI2; PMID 33846573
- ESRRB (estrogen related receptor beta): GOA; PMID 23918801
- GATA6 (GATA binding protein 6): GOA; PMID 23918801
- HMOX1 (heme oxygenase 1): ExTRI2 (3 up, 0 down); PMID 21345685
- ITGB2 (integrin subunit beta 2): ExTRI2; PMID 29669796
- KLF5 (KLF transcription factor 5): GOA; PMID 23918801
- PRDM14 (PR/SET domain 14): GOA; PMID 23918801
- TBX3 (T-box transcription factor 3): GOA; PMID 23918801
- UCP1 (uncoupling protein 1): ExTRI2; PMID 27159578

Repressed targets (4):
- CDK4 (cyclin dependent kinase 4): ExTRI2; PMID 33846573
- PTEN (phosphatase and tensin homolog): ExTRI2 (2 up, 1 down); PMID 33846573
- CCND1 (cyclin D1): ExTRI2; PMID 33846573
- TET2 (tet methylcytosine dioxygenase 2): ExTRI2; PMID 30074258

Regulator: PRDM4 (PR/SET domain 4)
